ANTIPODAL_CELL
Arabidopsis thaliana, PlantGSEA

PO:0020093 antipodal cell

Authors: TAIR workers
Collection: PO

Genes (13):
- AGL58 (AGAMOUS-like 58)
- AGL53 (AGAMOUS-like 53)
- AGL57 (AGAMOUS-like 57)
- AGL86 (AGAMOUS-like 86)
- AGL77 (AGAMOUS-like 77)
- UBC31 (ubiquitin-conjugating enzyme 31)
- AT1G17310 (MADS-box transcription factor family protein)
- AGL62 (AGAMOUS-like 62)
- AGL59 (AGAMOUS-like 59)
- AT5G56200 (C2H2 type zinc finger transcription factor family)
- AGL54 (AGAMOUS-like 54)
- AT5G49420 (MADS-box transcription factor family protein)
- AGL64 (AGAMOUS-like 64)
